MNXR123642: fatty-acyl-CoA synthase system

Reaction: an [acyl carrier protein] domain within a fatty acid synthase (MNXM1089734) + octadecanoyl-CoA (MNXM1104352) = a stearoyl-[acp domain within a fatty acid synthase] (MNXM1089833) + CoA (MNXM727276)
Mass and charge balanced.
Compounds:
- an [acyl carrier protein] domain within a fatty acid synthase (MNXM1089734; metacycM:Fatty-Acid-Synthase-ACPs), C14H25N3O8PS*2, charge -1, SMILES [*]N[C@@H](COP(=O)([O-])OCC(C)(C)[C@@H](O)C(=O)NCCC(=O)NCCS)C([*])=O
- octadecanoyl-CoA (MNXM1104352; chebi:57394), C39H66N7O17P3S, charge -4, SMILES CCCCCCCCCCCCCCCCCC(=O)SCCNC(=O)CCNC(=O)[C@H](O)C(C)(C)COP(=O)([O-])OP(=O)([O-])OC[C@H]1O[C@@H](N2C=NC3=C2N=CN=C3N)[C@H](O)[C@@H]1OP(=O)([O-])[O-]
- a stearoyl-[acp domain within a fatty acid synthase] (MNXM1089833; metacycM:Stearoyl-TYPE-I-FAS-ACPs), C32H59N3O9PS*2, charge -1, SMILES [*]N[C@@H](COP(=O)([O-])OCC(C)(C)[C@@H](O)C(=O)NCCC(=O)NCCSC(=O)CCCCCCCCCCCCCCCCC)C([*])=O
- CoA (MNXM727276; chebi:57287), C21H32N7O16P3S, charge -4, SMILES CC(C)(COP(=O)([O-])OP(=O)([O-])OC[C@H]1O[C@@H](N2C=NC3=C2N=CN=C3N)[C@H](O)[C@@H]1OP(=O)([O-])[O-])[C@@H](O)C(=O)NCCC(=O)NCCS
EC numbers: 2.3.1.86 (fatty-acyl-CoA synthase system)

The same reaction in each source database:
- MetaCyc RXN3O-5304: a stearoyl-[acp domain within a fatty acid synthase] + coenzyme A => stearoyl-CoA + an [acyl carrier protein] domain within a fatty acid synthase
